Possible Homo sapiens genes, matched automatically to the figure's text: VDAC2, UBB, COX5B, PPA1, ATP6AP1

Caption: (A) DC map of modules enriched with KEGG pathways. Nodes represent gene modules and edges correspond to DC (blue for increased correlation in AD, red for decreased correlation). Node size is proportional to the size of the module. The enriched pathways are noted on the module. NDD pathways refer to Parkinson's disease (PD), Huntington's disease, Alzheimer's disease and oxidative phosphorylation. CAMs refer to the cell adhesion molecules pathway. (B) Analysis of DC between the PD and the NDD modules (the circled sub-graph in A). Left: the known interactions involving the genes of the two modules according to GENEMANIA. Most known interactions are between the modules. Right: co-expression networks of the same genes for AD patients and controls. Rectangular nodes are genes related to oxidoreductase activity, hexagons indicate genes related to phosphate metabolic process. An edge between two genes indicates correlation >0.3 in the tested class. The average correlation between the modules was 0.3 in the controls and 0 in the AD class. Node colors indicate the DE between case and control, measured by the base-10 logarithm of the p-value (t-test) of the tested gene. The genes circled in the NDD pathway module are also part of the PD pathway. These genes are also down-correlated in AD, whereas all other genes show only mild DE.
Paper: Dissection of Regulatory Networks that Are Altered in Disease via Differential Co-expression. David Amar, et al. PLoS Comput Biol. 2013 Mar;9(3):e1002955. PMC3591264, F6
Pathway figure: Dissection of Regulatory Networks that Are Altered in Disease via Differential Co-expression
